Adenosine
organism not stated, Comparative Toxicogenomics Database, MeSH D000241

Adenosine results in increased activity of protein:
- ADORA1, ADORA2A, ADORA2B, ADORA3 (PMID 19488739)

Adenosine analog results in decreased activity of protein:
- ADA (PMID 21138280)

Adenosine binds to protein:
- ADORA2B (PMID 27590504)

Interactions in context:
- 3-dinitrobenzene binds to [ADA protein binds to Adenosine] (PMID 22106038)
- ADA protein results in decreased amination of Adenosine (PMID 21138280)
- ADA protein results in increased metabolism of Adenosine (PMID 22106038)
- BCL2L1 protein inhibits the reaction [Adenosine results in increased activity of CASP3 protein] (PMID 20063052)
- BIRC2 protein inhibits the reaction [Adenosine results in increased activity of CASP3 protein] (PMID 20063052)
- NT5E protein results in increased chemical synthesis of Adenosine (PMID 18263696)
- [NT5E protein results in increased metabolism of Adenosine Monophosphate] which results in increased abundance of Adenosine (PMID 27188793)
- [NT5E protein results in increased metabolism of Adenosine Monophosphate] which results in increased chemical synthesis of Adenosine (PMID 34773529)

Effects on cell and tissue processes:
- [Adenosine binds to ADORA2B protein] which results in increased angiogenesis, in Myeloid Cells (PMID 27590504)
- [Adenosine binds to ADORA2B protein] which results in increased angiogenesis, in Endothelial Cells (PMID 27590504)
- [9-(2-hydroxy-3-nonyl)adenine co-treated with Adenosine] results in decreased DNA methylation (PMID 6792274)
- Adenosine results in increased regulation of membrane potential, in Dendrites (PMID 8380674)
- Adenosine results in increased vasodilation, in Gastric Mucosa, Arterioles (PMID 1590437)
- Adenosine results in increased vasodilation, in Coronary Vessels, Arteries (PMID 8160685)
